Keratinocyte differentiation mediated by either CD9 overexpression or calcium stimulation in mouse keratinocytes
Various Cellular Components and Its Signaling Cascades Through the Involvement of Signaling Messengers in Keratinocyte Differentiation. Hyeong Jae Kim, et al. Antioxidants (Basel). 2025 Apr;14(4). PMC12023943, F4

Schematic representation of keratinocyte differentiation mediated by either CD9 overexpression or calcium stimulation in mouse keratinocytes. Differentiation of keratinocytes is enhanced via the PI3K/Akt signaling pathway induced by CD9 overexpression or calcium stimulation [18,19,112]. A black bold arrow in the nucleus indicates upregulated protein expression. Black and light green arrows represent activating signaling. CD9: cluster of differentiation 9; E-cadherin: epithelial-cadherin; JNK: Jun N-terminal kinase SP600125: JNK inhibitor; PI3K: phosphoinositide 3-kinase; Akt: Akt serine/threonine kinase; N: nucleus; siCD9: siRNA-CD9

Text mining of the figure suggests these Homo sapiens genes: CD9, CDH1, CTNNB1, LORICRIN
